RHEA:11160: diaminobutyrate--2-oxoglutarate transaminase

Enzyme classification: EC 2.6.1.76, diaminobutyrate--2-oxoglutarate transaminase
Equation: L-2,4-diaminobutanoate + 2-oxoglutarate = L-aspartate 4-semialdehyde + L-glutamate
Left side:
- L-2,4-diaminobutanoate [L-2,4-diazaniumylbutyrate]: CHEBI:58761; formula C4H11N2O2, charge 1; SMILES [NH3+]CC[C@H]([NH3+])C(=O)[O-]
- 2-oxoglutarate [2-oxoglutarate(2−)]: CHEBI:16810; formula C5H4O5, charge -2; SMILES O=C([O-])CCC(=O)C(=O)[O-]
Right side:
- L-aspartate 4-semialdehyde [L-aspartic acid 4-semialdehyde zwitterion]: CHEBI:537519; formula C4H7NO3, charge 0; SMILES [NH3+][C@@H](CC=O)C(=O)[O-]
- L-glutamate [L-glutamate(1−)]: CHEBI:29985; formula C5H8NO4, charge -1; SMILES [NH3+][C@@H](CCC(=O)[O-])C(=O)[O-]
Reaction SMILES (left to right): [NH3+]CC[C@H]([NH3+])C(=O)[O-].O=C([O-])CCC(=O)C(=O)[O-]>>[H]C(=O)C[C@H]([NH3+])C(=O)[O-].[NH3+][C@@H](CCC(=O)[O-])C(=O)[O-]
Status: approved, chemically balanced.
Gene Ontology function: GO:0045303 L-2,4-diaminobutyrate:2-oxoglutarate transaminase activity
Cross-references: KEGG R06977; MetaCyc R101-RXN

Enzymes curated in Swiss-Prot (21 proteins, 20 organisms):
- Halomonas elongata (strain ATCC 33173 / DSM 2581 / NBRC 15536 / NCIMB 2198 / 1H9): doeD, Diaminobutyrate--2-oxoglutarate transaminase (E1V7V7; physiological direction left-to-right; curator inference; PMID:20849449); ectB, Diaminobutyrate--2-oxoglutarate transaminase (O52250; experimental; PMID:9864317)
- Acinetobacter baumannii: dat, Diaminobutyrate--2-oxoglutarate aminotransferase (P56744)
- Bordetella bronchiseptica (strain ATCC BAA-588 / NCTC 13252 / RB50) (Alcaligenes bronchisepticus): ectB, Diaminobutyrate--2-oxoglutarate transaminase (Q7WHI8)
- Bordetella parapertussis (strain 12822 / ATCC BAA-587 / NCTC 13253): ectB, Diaminobutyrate--2-oxoglutarate transaminase (Q7W979)
- Chromohalobacter israelensis (strain ATCC BAA-138 / DSM 3043 / CIP 106854 / NCIMB 13768 / 1H11) (Chromohalobacter salexigens): ectB, Diaminobutyrate--2-oxoglutarate transaminase (Q9ZEU7)
- Haemophilus influenzae (strain ATCC 51907 / DSM 11121 / KW20 / Rd): dat, Diaminobutyrate--2-oxoglutarate aminotransferase (P44951)
- Halalkalibacterium halodurans (strain ATCC BAA-125 / DSM 18197 / FERM 7344 / JCM 9153 / C-125) (Bacillus halodurans): ectB, Diaminobutyrate--2-oxoglutarate transaminase (Q9KED4)
- Marinococcus halophilus: ectB, Diaminobutyrate--2-oxoglutarate transaminase (O06060)
- Nocardia farcinica (strain IFM 10152): ectB, Diaminobutyrate--2-oxoglutarate transaminase (Q5YW77)
- Oceanobacillus iheyensis (strain DSM 14371 / CIP 107618 / JCM 11309 / KCTC 3954 / HTE831): ectB, Diaminobutyrate--2-oxoglutarate transaminase (Q8ESU8)
- Rhizobium meliloti (strain 1021) (Ensifer meliloti) (Sinorhizobium meliloti): rhbA, Diaminobutyrate--2-oxoglutarate aminotransferase (Q9Z3R2)
- Shouchella clausii (strain KSM-K16) (Alkalihalobacillus clausii): ectB, Diaminobutyrate--2-oxoglutarate transaminase (Q5WL78)
- Sporosarcina pasteurii (Bacillus pasteurii): ectB, Diaminobutyrate--2-oxoglutarate transaminase (Q9AP34)
- Streptomyces anulatus (Streptomyces chrysomallus): ectB, Diaminobutyrate--2-oxoglutarate transaminase (Q6QUY9)
- Streptomyces avermitilis (strain ATCC 31267 / DSM 46492 / JCM 5070 / NBRC 14893 / NCIMB 12804 / NRRL 8165 / MA-4680): ectB, Diaminobutyrate--2-oxoglutarate transaminase (Q829L4)
- Streptomyces coelicolor (strain ATCC BAA-471 / A3(2) / M145): ectB, Diaminobutyrate--2-oxoglutarate transaminase (Q93RW1)
- Vibrio cholerae serotype O1 (strain ATCC 39315 / El Tor Inaba N16961): ectB, Diaminobutyrate--2-oxoglutarate transaminase (Q9KLC2)
- Vibrio parahaemolyticus serotype O3:K6 (strain RIMD 2210633): ectB, Diaminobutyrate--2-oxoglutarate transaminase (Q87NZ7)
- Virgibacillus pantothenticus: ectB, Diaminobutyrate--2-oxoglutarate transaminase (Q6PR32)
- Wolinella succinogenes (strain ATCC 29543 / DSM 1740 / CCUG 13145 / JCM 31913 / LMG 7466 / NCTC 11488 / FDC 602W) (Vibrio succinogenes): ectB, Diaminobutyrate--2-oxoglutarate transaminase (Q7M9K2)

Literature: PMID:9260954, PMID:9514614, PMID:9864317
